Complex: Dystrophin-associated glycoprotein complex DGC (Dag1, Dp71f, Utrn), retinal glia cells
Species: Rattus norvegicus
Database: CORUM
Description: The results indicate that the DGC could have both structural and signaling functions in retina.
Functions: cell-substrate junction assembly; plasma membrane
Cell line: retinal glia cells
Purification: coimmunoprecipitation
Reference: PMID 10984432

Subunits (3):
- Dag1 (dystroglycan 1): Dystroglycan 1
- Dmd (dystrophin): Dystrophin
- Utrn (utrophin): Rattus norvegicus utrophin
